Kinetic measurements of one enzymatic reaction
Homo sapiens: Serine endopeptidases (EC 3.4.21), KLK6 (Q92876). Source: Substrate specificity of human kallikrein 6: salt and glycosaminoglycan activation effects (PMID 16321973).
  forward direction; recombinant; pH 7.5, 37 °C; kcat 0.9 s^-1, kcat/Km(2-Aminobenzoyl-KLRISKQ-N-(2,4-dinitrophenyl)ethylenediamine) 3.6e+06 M^-1 s^-1, concentration(unknown compound) 7.5e-09 to 1.5e-08 M, Km(2-Aminobenzoyl-KLRISKQ-N-(2,4-dinitrophenyl)ethylenediamine) 2.5e-07 M, concentration(2-Aminobenzoyl-KLRISKQ-N-(2,4-dinitrophenyl)ethylenediamine) 1e-07 to 1e-05 M
  forward direction; recombinant; pH 9, 37 °C; kcat/Km(2-Aminobenzoyl-KLRISKQ-N-(2,4-dinitrophenyl)ethylenediamine) 1.25e+05 M^-1 s^-1, concentration(2-Aminobenzoyl-KLRISKQ-N-(2,4-dinitrophenyl)ethylenediamine) 1e-07 to 1e-05 M, Km(2-Aminobenzoyl-KLRISKQ-N-(2,4-dinitrophenyl)ethylenediamine) 1.6e-06 M, concentration(unknown compound) 7.5e-09 to 1.5e-08 M, kcat 0.2 s^-1

Reaction: H2O + 2-Aminobenzoyl-KLRISKQ-N-(2,4-dinitrophenyl)ethylenediamine <-> ISKQ-N-(2,4-dinitrophenyl)ethylenediamine + 2-Aminobenzoyl-KLR (SABIO-RK)